CLIC4: innate immunity interactions
Curated in InnateDB. Organism: Homo sapiens.

- CLIC4 interacts with CEBPD (physical association; CLIC4 dna). chromatin immunoprecipitation array, keratinocyte, breast, PMID 21072181
- CLIC4 interacts with EZR (physical association). pull down, placenta, PMID 10793131
- DLX3 interacts with CLIC4 (physical association; CLIC4 dna). chromatin immunoprecipitation assay, epidermal cell, foreskin keratinocyte cell line, PMID 28186503